# Cholesterol (made or released through DHCR7)
Organism: Homo sapiens

Receptors in cell-cell communication lists:
1. RORA (Nuclear receptor ROR-alpha): listed by CellChatDB v2, CellPhoneDB v5; Cholesterol signalling; non-protein signaling; Signaling by Cholesterol/Desmosterol; ligand-receptor; PMID 12467577
2. RORC (Nuclear receptor ROR-gamma): listed by CellChatDB v2, CellPhoneDB v5; Cholesterol signalling; non-protein signaling; Signaling by Cholesterol/Desmosterol; ligand-receptor